PIWIL4: pathway-derived functional interactions
Reactome functional interaction network. Organism: Homo sapiens.

- PIWIL4 acts on [catalysis] H3-3A, H3C1, H3C15, H4C1.
- PIWIL4 is acted on by [activation] FKBP6, HSP90AA1.
- PIWIL4 is acted on by [catalysis] HENMT1.
- PIWIL4 is functionally linked, without direction, to [same complex, shared input] ACTB, ACTL6A, ARID1A, ARID1B, BCL7A, BCL7B, BCL7C, C19ORF84, CHD3, CHD4, DNMT3A, DNMT3L, DPF1, DPF2, DPF3, HDAC1, HDAC2, MBD3, MTA1, MTA2, MTA3, RBBP4, RBBP7, SMARCA2, SMARCA4, SMARCB1, SMARCC1, SMARCC2, SMARCD1, SMARCD2, SMARCD3, SMARCE1, SPOCD1, SS18, SS18L1.
- PIWIL4 is functionally linked, without direction, to [same complex] MAEL, TDRD9, TDRKH.
- PIWIL4 is functionally linked, without direction, to [shared input] ASZ1, DDX4, MOV10L1, PIWIL2, TDRD1, TDRD12.